MIBiG BGC0001027: nocobactin NA, nocobactin NA 10152B

Organism: Nocardia farcinica IFM 10152 (NCBI taxon 247156)
Biosynthetic class: NRPS, Type I; PKS
Locus: AP006618.1, positions 820180-840689
Annotation: completeness unknown, quality questionable.

Compounds
- nocobactin NA: C36H53N5O10, 715.3792 Da; SMILES CCCCCCC[C@H](OC([C@@H](NC(C1=C(C)OC(N1)=C2C=CC=CC2=O)=O)CCCCN(O)C(C)=O)=O)[C@H](C(N[C@@H]3CCCCN(O)C3=O)=O)C; bioactivity: siderophore; database ids pubchem:102002485
- nocobactin NA 10152B: C38H57N5O10, 743.4105 Da; SMILES C[C@@H](C(N[C@@H]1CCCCN(O)C1=O)=O)[C@@H](OC([C@@H](NC(C2=C(C)OC(N2)=C3C=CC=CC3=O)=O)CCCCN(O)C(C)=O)=O)CCCCCCCCC

Assembly line
Modules named Unk have no recorded position, so they may be out of order or listed twice.
Module Unk01 on nbtD (NRPS type1): adenylation selecting N6-hydroxylysine [Structure-based inference; X-ray crystallography]
Module Unk02 on nbtE (NRPS type1): adenylation selecting N6-hydroxylysine [Structure-based inference; X-ray crystallography]
Module Unk03 on nbtF (NRPS type1): adenylation selecting threonine

Genes, in cluster order
- nbtG (NFA_7610, BAD55606.1): putative lysine-N-oxygenase. predicted role: biosynthetic; domains Lys_monoox
- nbtH (NFA_7620, BAD55607.1): putative N6-hydroxylysine acetyltransferase. predicted role: biosynthetic, additional
- nbtA (NFA_7630, BAD55608.1): thioesterase. predicted role: biosynthetic, additional; domain order Thioesterase
- nbtB (NFA_7640, BAD55609.1): putative polyketide synthase. predicted role: biosynthetic, additional; domain order PKS_KS(Modular-KS)
- nbtC (NFA_7650, BAD55610.1): putative polyketide synthase. predicted role: biosynthetic, additional; domain order PKS_AT - PKS_KR - PKS_PP
- nbtD (NFA_7660, BAD55611.1): putative non-ribosomal peptide synthetase. predicted role: biosynthetic; domain order Condensation_LCL - AMP-binding - PCP - Condensation_LCL - PCP
- nbtE (NFA_7670, BAD55612.1): non-ribosomal peptide synthetase. predicted role: biosynthetic; domain order Condensation_DCL - AMP-binding - PCP - Epimerization
- nbtF (NFA_7680, BAD55613.1): putative non-ribosomal peptide synthetase. predicted role: biosynthetic; domain order PP-binding - Heterocyclization - AMP-binding - PCP

References: PMID 21097631